DUMP biosynthesis in Archaeoglobus fulgidus (strain ATCC 49558 / DSM 4304 / JCM 9628 / NBRC 100126 / VC-16)

Class: Pyrimidine metabolism

Sub-pathway: dUMP from dCTP (dUTP route)
Step 2 of 2: Probable deoxyuridine 5'-triphosphate nucleotidohydrolase, gene dut (AF_1108), UniProt O29157, EC 3.6.1.23
  dUTP + H2O = dUMP + diphosphate + H(+) [RHEA:10248]
  Evidence for the pathway: by sequence model
